TAF5 (SGD:S000000402)
GO-CAM causal activity model. Organism: Saccharomyces cerevisiae S288C.

Annotated activities:
- TAF5 has chromatin binding [PMID 12600943]
- TAF5 has molecular adaptor activity [PMID 11585915]
- TAF5 acts in transcription by RNA polymerase II [PMID 15448131]
- TAF5 acts in chromatin organization [PMID 9674426]
- TAF5 has ubiquitin binding [PMID 21070969]
Other statements:
- TAF5 (part of SAGA complex) [PMID 9674426]
- TAF5 (part of SLIK (SAGA-like) complex) [PMID 12446794]
- TAF5 (part of transcription factor TFIID complex) [PMID 10788514]